Oxygen
Arctica islandica, Comparative Toxicogenomics Database, MeSH D010100

Oxygen deficiency results in decreased expression of mRNA:
- CAT, HIF1A, HSP70, PHUM_PHUM154200 (PMID 23028566)

Oxygen deficiency results in decreased expression of protein:
- CAT (PMID 23028566)

Oxygen deficiency results in increased expression of mRNA:
- SOD2 (PMID 23028566)
